Relations of Homo sapiens CYFIP2 in Comparative Toxicogenomics Database, through Pathway Commons
Pathway Commons computed the links between genes from records about chemicals. Many just mean that two genes share a chemical or a treatment in the cited papers.

CYFIP2 has its expression controlled by NOG [PMID 27188386]; PPARA [PMID 19710929]; TGFB1 [PMID 30165855]; TP53 [PMID 15016801, 17982676].
CYFIP2 is affected by 17beta-estradiol [PMID 20660070, 30165855]; 2-methylcholine [PMID 21179406]; 5-fluorouracil [PMID 17039268, 17982676]; Aflatoxin B2 alpha [PMID 30157460]; Arsenic [PMID 32525701]; Arsenic Trioxide [PMID 15894607]; CGP 52608 [PMID 28238834]; aflatoxin B1 [PMID 20106945, 21632981, 21641981, 27153756, 30157460]; all-trans-retinoic acid [PMID 15894607, 23724009, 33167477]; alpha phellandrene [PMID 25075043]; aristolochic acid A [PMID 33212167]; atrazine [PMID 22378314]; benzo[a]pyrene [PMID 19770486, 20106945, 21632981, 21715664, 22316170, 27901495 and 1 more]; benzo[a]pyrene diol epoxide I [PMID 20382639]; benzo[e]pyrene [PMID 30157460]; beta-naphthoflavone [PMID 32858204]; bisphenol A [PMID 31601247]; carbamazepine [PMID 25979313]; cisplatin [PMID 21858171, 27392435, 27594783]; cobalt dichloride [PMID 19320972]; copper(II) chloride [PMID 17211630]; coumestrol [PMID 19167446]; cyclosporin A [PMID 19159671, 22147139, 25562108, 27989131]; dorsomorphin [PMID 27188386]; doxorubicin [PMID 29803840].
CYFIP2 is affected by ethyl methanesulfonate [PMID 23649840]; formaldehyde [PMID 23649840]; hydralazine [PMID 17183730]; ivermectin [PMID 32959892]; methapyrilene [PMID 30157460]; methyl methanesulfonate [PMID 23649840]; methylmercury chloride [PMID 28001369, 29261810]; nickel atom [PMID 24768652, 25583101]; paracetamol [PMID 22230336]; pirinixic acid [PMID 19710929]; piroxicam [PMID 21858171]; potassium chromate [PMID 22714537]; progesterone [PMID 20660070, 20864642]; propanal [PMID 26079696]; sodium arsenite [PMID 30528433]; trichostatin A [PMID 15901671, 26272509, 27188386]; valproic acid [PMID 17183730, 19101580, 21427059, 23179753, 25979313, 27188386 and 1 more]; zoledronic acid [PMID 24714768].
CYFIP2 is in a complex with RORA.